MNXR201777: reaction in the MetaNetX namespace

Reaction: 8-hydroxyquinoline N-oxide (MNXM56942) + NADP(+) (MNXM5) + H2O (WATER) = O2 (MNXM735438) + NADPH (MNXM738702) + quinolin-8-ol (MNXM7731)
Mass and charge balanced.

The same reaction in each source database:
- Rhea 72659: quinolin-8-ol + NADPH + O2 = 8-hydroxyquinoline N-oxide + NADP(+) + H2O
